ganoderic acid A
Homo sapiens, Comparative Toxicogenomics Database, MeSH C515005

Ganoderic acid A results in decreased expression of mRNA:
- ACACA, ACLY, APOE, DHCR7, FADS2, FASN, FDFT1, FDPS, FUT2, HMGCR, HMGCS1, INSIG1, LDLR, LSS, MSMO1, MVK, PCSK9, SCD, SCD5, SREBF1, SREBF2 (PMID 29852127)

Ganoderic acid A results in decreased expression of protein:
- SREBF1, SREBF2 (PMID 29852127)

Effects on cell and tissue processes:
- ganoderic acid A results in decreased cholesterol biosynthetic process, in Hepatocytes, Cell Line (PMID 29852127)
- ganoderic acid A results in decreased triglyceride biosynthetic process, in Hepatocytes, Cell Line (PMID 29852127)
